NSC 680410
Mus musculus, Comparative Toxicogenomics Database, MeSH C404397

NSC 680410 results in increased cleavage of protein:
- Casp3, Casp8, Parp1 (PMID 16481037)

NSC 680410 affects the localization of protein:
- Diablo (PMID 16481037)

NSC 680410 results in increased phosphorylation of protein:
- Jun (PMID 16481037)

NSC 680410 results in decreased expression of protein:
- Raf1 (PMID 16481037)

Interactions in context:
- Acetylcysteine inhibits the reaction [NSC 680410 results in decreased phosphorylation of ABL1 protein] (PMID 16481037)
- NSC 680410 affects the phosphorylation of and affects the expression of ABL1 mutant form (PMID 16481037)
- NSC 680410 results in decreased phosphorylation of and affects the expression of ABL1 protein (PMID 16481037)
- Acetylcysteine inhibits the reaction [NSC 680410 results in decreased expression of RAF1 protein] (PMID 16481037)
- Acetylcysteine inhibits the reaction [NSC 680410 results in decreased phosphorylation of STAT3 protein] (PMID 16481037)

Effects on cell and tissue processes:
- Acetylcysteine inhibits the reaction [Bortezomib promotes the reaction [NSC 680410 results in increased apoptotic process]], in Bone Marrow, Cell Line (PMID 16481037)
- Bortezomib promotes the reaction [NSC 680410 results in increased apoptotic process], in Bone Marrow, Cell Line (PMID 16481037)
- NSC 680410 results in increased apoptotic process, in Bone Marrow, Cell Line (PMID 16481037)
- Acetylcysteine inhibits the reaction [Bortezomib promotes the reaction [NSC 680410 results in increased response to oxidative stress]], in Bone Marrow, Cell Line (PMID 16481037)
- Acetylcysteine inhibits the reaction [NSC 680410 results in increased response to oxidative stress], in Bone Marrow, Cell Line (PMID 16481037)
- Bortezomib promotes the reaction [NSC 680410 results in increased response to oxidative stress], in Bone Marrow, Cell Line (PMID 16481037)
- NSC 680410 results in increased response to oxidative stress, in Bone Marrow, Cell Line (PMID 16481037)
